# MCM2
Organism: Homo sapiens
Identifier: P49736
Protein name: DNA replication licensing factor MCM2

Regulation collected from pathway and interaction resources:
- CDC7 (Cell division cycle 7-related protein kinase) activates MCM2 [ACSN, HINT, HPRD, Kinexus, Lit-BM-17, PhosphoPoint, PhosphoSite, RLIMS-P, SIGNOR, SPIKE, Sparser, Wang, dbPTM, iPTMnet, phosphoELM; PMID 15279786, 17018296, 17102137, 17116885, 17296725, 17303408, 17582221, 17660363, 18590585, 19793801, 7575488, 10523313, 10846177, 11568184, 16446360, 16826239, 16899510, 18286467, 22540012, 23066029, 23598722, 30392930, 32521228, 12614612, 16864800, 17927916, 20177074, 19647517, 24902048, 26167883, 30062004, 17062569, 17081983, 18669648]
- DBF4 (Protein DBF4 homolog A) activates MCM2 [ACSN, HINT, HPRD, Lit-BM-17, RLIMS-P, SPIKE, Sparser, Wang; PMID 15279786, 17018296, 17102137, 17116885, 17296725, 17303408, 17582221, 17660363, 18590585, 19793801, 7575488, 10846177, 18286467, 22540012, 32521228, 12614612, 26167883, 16189514]
- CSNK2A1 (Casein kinase II subunit alpha) activates MCM2 [HPRD, Kinexus, PhosphoSite, SIGNOR, iPTMnet, phosphoELM; PMID 16446360, 16899510, 16864800, 17062569, 18286467, 19647517, 19864417, 22179839, 24240236, 24902048, 25412417, 25843623, 26921250, 27407105, 28273463, 29959228, 31578521]
- ATR (Serine/threonine-protein kinase ATR) activates MCM2 [HPRD, Kinexus, PhosphoSite, SIGNOR, SPIKE, Sparser, dbPTM, iPTMnet, phosphoELM; PMID 16446360, 15210935, 18594563, 22179839, 24685613, 25249630, 30062004, 15448142, 18077418, 18309293, 16899510, 17525332, 18691976, 19690332]
- CDK2 (Cyclin-dependent kinase 2) activates MCM2 [ACSN, HPRD, Kinexus, NetworKIN, PhosphoSite, SIGNOR, Sparser, iPTMnet, phosphoELM; PMID 15279786, 17102137, 17116885, 17296725, 17303408, 17582221, 17660363, 18590585, 19793801, 7575488, 16446360, 16899510, 17570479, 26549452]
- CCNA1 (Cyclin-A1) acts on MCM2 [ACSN, SPIKE; PMID 15279786, 17102137, 17116885, 17296725, 17303408, 17582221, 17660363, 18590585, 19793801, 7575488, 17145710]
- CDK7 (Cyclin-dependent kinase 7) activates MCM2 [HPRD, Kinexus, PhosphoSite, SIGNOR, iPTMnet, phosphoELM; PMID 16446360, 16864800, 16899510, 15210935, 23993743, 24901225, 26593718, 30940728, 31067464, 31776133]
- ATM (Serine-protein kinase ATM) acts on MCM2 [SPIKE, Sparser; PMID 25249630, 15448142, 17525332, 18309293]
- KAT7 (Histone acetyltransferase KAT7) activates MCM2 [HINT, HPRD, SPIKE; PMID 11278932, 16428461, 16713569]
- CDK4 (Cyclin-dependent kinase 4) acts on MCM2 [HPRD, Lit-BM-17, PhosphoPoint, SPIKE; PMID 15232106, 16189514]
- CDK6 (Cyclin-dependent kinase 6) acts on MCM2 [HPRD, Lit-BM-17, PhosphoPoint, SPIKE; PMID 15232106, 16713569]
- PLK1 (Serine/threonine-protein kinase PLK1) acts on MCM2 [HPRD, IntAct, PhosphoPoint, SPIKE; PMID 15654075, 17145710]
- CDT1 (DNA replication factor Cdt1) activates MCM2 [SIGNOR; PMID 14672932]
- CEP85 (Centrosomal protein of 85 kDa) activates MCM2 [SPIKE; PMID 11486016]
- MYCN (N-myc proto-oncogene protein) activates MCM2 [SPIKE; PMID 17826980]
- Signalling regulators without a cited paper, each acts on MCM2: AURKA [PhosphoSite, iPTMnet]
- Signalling regulators without a cited paper, each activates MCM2: RPS6KA5 [PhosphoNetworks, Wang]; WEE1 [Wang]
- MYCN (N-myc proto-oncogene protein) induces transcription of MCM2 [DoRothEA-A, HTRI, HTRIdb, TRRUST, DoRothEA confidence A; PMID 17826980]
- NOTCH1 (Neurogenic locus notch homolog protein 1) represses transcription of MCM2 [TFactS; PMID 15976316]
- hsa-miR-1296-5p targets the mRNA of MCM2 [miRTarBase; PMID 20332239]
- hsa-miR-31 targets the mRNA of MCM2 [miRTarBase; PMID 23233736]
- Phosphorylation at Ser4 by CDC7 [HPRD, KEA, PhosphoSite; PMID 16864800]; CDK7 [HPRD, PhosphoSite]
- Phosphorylation at Ser5 by CDC7 [HPRD, PhosphoSite, SIGNOR; PMID 19647517]; CDK7 [HPRD, KEA, PhosphoSite; PMID 16864800]
- Phosphorylation at Ser7 by CDC7 [HPRD, KEA, PhosphoSite; PMID 16864800]; CDK7 [HPRD, PhosphoSite]
- Phosphorylation at Ser13 by CDC7 [SIGNOR; PMID 16446360]; CSNK2A1 [HPRD, KEA, PhosphoSite, SIGNOR, phosphoELM; PMID 16446360]; CDK2 [HPRD, KEA, PhosphoSite, SIGNOR, phosphoELM; PMID 16446360]; CDK7 [HPRD, KEA, PhosphoSite, phosphoELM; PMID 16446360]
- Phosphorylation at Ser27 by CDC7 [HPRD, PhosphoSite, SIGNOR, phosphoELM; PMID 16446360, 16899510]; CDK2 [HPRD, KEA, PhosphoSite, phosphoELM; PMID 17570479]; CDK7 [HPRD, PhosphoSite, SIGNOR, phosphoELM; PMID 16899510]; CSNK2A1 [HPRD, PhosphoSite, phosphoELM]
- Phosphorylation at Ser31 by CDC7 [HPRD, KEA, PhosphoSite, phosphoELM; PMID 18286467]
- Phosphorylation at Ser40 by CDC7 [HPRD, KEA, PhosphoSite, RLIMS-P, SIGNOR, Sparser, dbPTM, phosphoELM; PMID 16446360, 19647517, 24902048, 17062569, 17081983, 18669648]; CSNK2A1 [HPRD, KEA, PhosphoSite, phosphoELM; PMID 16446360]; CDK2 [HPRD, KEA, PhosphoSite, phosphoELM; PMID 16446360]; CDK7 [HPRD, KEA, PhosphoSite, phosphoELM; PMID 16446360]
- Phosphorylation at Ser41 by CDC7 [HPRD, KEA, PhosphoSite, RLIMS-P, SIGNOR, phosphoELM; PMID 16446360, 16899510, 24902048]; CDK2 [HPRD, KEA, PhosphoSite, Sparser, phosphoELM; PMID 16446360, 17570479, 26549452]; CDK7 [HPRD, KEA, PhosphoSite, SIGNOR, phosphoELM; PMID 16446360, 16899510]; CSNK2A1 [HPRD, KEA, PhosphoSite, phosphoELM; PMID 16446360]
- Phosphorylation at Ser53 by CDC7 [HPRD, KEA, PhosphoSite, SIGNOR, Sparser, dbPTM, phosphoELM; PMID 16446360, 19647517, 26167883, 16899510, 17062569, 18669648]; CSNK2A1 [HPRD, KEA, PhosphoSite, phosphoELM; PMID 16446360]; CDK2 [HPRD, KEA, PhosphoSite, phosphoELM; PMID 16446360]; CDK7 [HPRD, KEA, PhosphoSite, phosphoELM; PMID 16446360]
- Phosphorylation at Thr59 by CDC7 [KEA; PMID 16864800]; CDK7 [HPRD, PhosphoSite, phosphoELM]
- Phosphorylation at Ser108 by ATR [HPRD, KEA, PhosphoSite, SIGNOR, Sparser, dbPTM, phosphoELM; PMID 16446360, 15210935, 18594563, 22179839, 24685613, 25249630, 30062004, 16899510, 17525332, 18691976, 19690332]; CDC7 [HPRD, KEA, PhosphoSite, SIGNOR, Sparser, phosphoELM; PMID 16446360, 19647517, 24902048, 30062004]; CSNK2A1 [HPRD, KEA, PhosphoSite, phosphoELM; PMID 16446360]; CDK2 [HPRD, KEA, PhosphoSite, phosphoELM; PMID 16446360]; CDK7 [HPRD, KEA, PhosphoSite, phosphoELM; PMID 16446360]
- Phosphorylation at Ser139 by CDC7 [HPRD, KEA, PhosphoSite, SIGNOR, phosphoELM; PMID 16899510, 16446360]; CSNK2A1 [HPRD, KEA, PhosphoSite, phosphoELM; PMID 16899510]; CDK2 [HPRD, KEA, PhosphoSite, phosphoELM; PMID 16899510]; CDK7 [HPRD, KEA, PhosphoSite, SIGNOR, phosphoELM; PMID 16899510]
- Phosphorylation at Ser220 by CDC7 [KEA, PhosphoSite; PMID 18286467]; AURKA [PhosphoSite]
- Binding partners, no direction known: AKAP8 [HPRD, Lit-BM-17; PMID 12740381]; ASF1A [BioGRID, HINT, HuRI, IntAct; PMID 25963833, 26167883, 26186914, 33961781, 32296183]; CCNB2 [HPRD, Lit-BM-17, SPIKE; PMID 15232106, 17145710]; CDC45 [DIP, HINT, Wang; PMID 19805216, 26167883, 22374673, 32453425, 34694004, 34700328, 37506699]; CDC6 [HPRD, Lit-BM-17, SPIKE; PMID 15232106, 17145710]; CDKN2A [HPRD, Lit-BM-17, SPIKE; PMID 15232106, 17145710]; CDKN2A [HPRD, Lit-BM-17, SPIKE; PMID 15232106, 17145710]; GINS3 [DIP, HINT, Lit-BM-17; PMID 19805216, 33961781, 26186194]; GNB5 [HPRD, SPIKE; PMID 16169070]; H3C3 [HINT, IntAct; PMID 26167883, 26186914, 33961781, 38478295]; H4C6 [HINT, IntAct, SPIKE; PMID 19862764, 26167883, 26186914, 27338793, 33857403, 38478295]; L3MBTL1 [HINT, IntAct; PMID 21149733, 33961781]; MCM10 [HPRD, Lit-BM-17, SPIKE; PMID 11095689, 15232106, 16189514]; MCM2 [HINT, HPRD, Lit-BM-17; PMID 26186914, 33857403, 12614612, 15232106, 25963833]; MCM3 [HINT, HPRD, IntAct, Lit-BM-17, SPIKE, Wang; PMID 15236977, 16899510, 17296731, 22540012, 26167883, 31467278, 32453425, 33961781, 34700328, 36608662, 12614612, 15232106, 16189514]; MCM4 [HINT, HPRD, SPIKE, Wang; PMID 12694531, 16899510, 16902406, 17296731, 22540012, 33961781, 34694004, 34700328, 36608662, 37506699, 17145710]; MCM5 [BioGRID, HINT, HPRD, IntAct, Lit-BM-17, SPIKE, Wang; PMID 24207054, 15236977, 16899510, 17296731, 22540012, 32453425, 34694004, 34700328, 36608662, 37506699, 12614612, 15232106, 11248027, 25963833, 16189514]; MCM6 [HINT, HPRD, IntAct, Lit-BM-17, SPIKE, Wang; PMID 12694531, 15236977, 16899510, 17296731, 22540012, 26167883, 26496610, 32453425, 33961781, 34694004, 34700328, 36608662, 37506699, 16189514, 20211142, 25416956, 10567526, 12207017]; MCM7 [HINT, HPRD, IntAct, Lit-BM-17, SPIKE, Wang; PMID 12694531, 16899510, 17296731, 22540012, 23764002, 33961781, 10567526, 10748114, 12207017, 15232106, 8798650, 26186194, 9099751, 16189514]; MCMBP [HINT, InnateDB, IntAct; PMID 22540012, 24299456, 33961781]; MOB4 [HPRD, SPIKE; PMID 16169070]; MPP3 [HPRD, SPIKE; PMID 16169070]; ORC1 [HPRD, SPIKE, Wang; PMID 12614612, 16189514]; ORC2 [HPRD, Lit-BM-17, SPIKE, Wang; PMID 12614612, 15232106, 16189514]; ORC4 [HPRD, SPIKE, Wang; PMID 12614612, 16189514]; ORC5 [HPRD, Lit-BM-17, SPIKE, Wang; PMID 12614612, 15232106, 17145710]; ORC6 [HPRD, Lit-BM-17, SPIKE, Wang; PMID 15232106, 17145710]; PHC2 [HPRD, SPIKE; PMID 16169070, 16713569]; RPA1 [HPRD, Lit-BM-17; PMID 12614612, 25963833]; RPA2 [HPRD, SPIKE; PMID 12614612, 16189514]
- Binding partners, no direction known: RPA3 [HPRD, SPIKE; PMID 12614612, 16189514]; RPS4X [HPRD, SPIKE; PMID 16169070]; SNF8 [IntAct, Lit-BM-17, SPIKE; PMID 19819239]; SSRP1 [HINT, IntAct, SPIKE; PMID 16902406, 33961781, 35271311]; TBP [HPRD, SPIKE; PMID 12392551, 16713569]

Intercellular roles and location: intracellular